p-hydroxyphenylpyruvate (cpd00868) in ModelSEED biochemistry

formula C9H7O4, charge -1, mass 179.0; SMILES O=C([O-])C(=O)Cc1ccc(O)cc1; InChIKey KKADPXVIOXHVKN-UHFFFAOYSA-M

Synonyms: 3-(4-Hydroxyphenyl)pyruvate; 3-(4-hydroxyphenyl)pyruvate; 3-(p-hydroxyphenyl)pyruvate; 3--4-Hydroxyphenylpyruvate; 4-Hydroxyphenylpyruvate; 4-hydroxyphenylpyruvate; HPP; hydroxyphenylpyruvate

KEGG C01179; MetaCyc P-HYDROXY-PHENYLPYRUVATE; ChEBI 36242; BiGG 2h34hppr, 34hpp

Formed in:
- H2O + O2 + L-Tyrosine => NH3 + H2O2 + p-hydroxyphenylpyruvate (rxn00522, EC 1.4.3.2)
- 2-Oxoglutarate + L-Tyrosine <=> L-Glutamate + p-hydroxyphenylpyruvate (rxn00527, EC 2.6.1.1, 2.6.1.5)
- NAD + Prephenate => NADH + CO2 + p-hydroxyphenylpyruvate (rxn01268, EC 1.3.1.12)
- NADP + Prephenate => NADPH + CO2 + p-hydroxyphenylpyruvate (rxn01269, EC 1.3.1.13)
- L-Tyrosine + 4-Hydroxybenzoylformate <=> p-hydroxyphenylpyruvate + L-4-Hydroxyphenylglycine (rxn04475, EC 2.6.1.103)
- H+ [inside] + p-hydroxyphenylpyruvate [inside] <=> H+ [outside] + p-hydroxyphenylpyruvate [outside] (rxn09802)
- L-Tryptophan + 4-methylthio 2-oxobutyrate => L-Methionine + p-hydroxyphenylpyruvate (rxn11204)
- L-Tyrosine + 4MOP <=> L-Leucine + p-hydroxyphenylpyruvate (rxn11206)
- L-Tyrosine + 3MOP <=> L-Isoleucine + p-hydroxyphenylpyruvate (rxn11207)
- L-Tyrosine + 4-methylthio 2-oxobutyrate <=> L-Methionine + p-hydroxyphenylpyruvate (rxn11208, EC 2.6.1.5)
- Pyruvate + L-Tyrosine <=> L-Alanine + p-hydroxyphenylpyruvate (rxn16114, EC 2.6.1.58)
- H2O + NAD + L-Tyrosine <=> NADH + NH3 + H+ + p-hydroxyphenylpyruvate (rxn16671, EC 1.4.1.20)
- p-hydroxyphenylpyruvate [outside] <=> p-hydroxyphenylpyruvate [inside] (rxn29364)
- H2O + Aspulvinone E => 2 p-hydroxyphenylpyruvate (rxn55539)
- L-Tyrosine + 2-Oxobutyrate <=> p-hydroxyphenylpyruvate + (S)-2-Aminobutanoate (rxn56023)
- Glyoxalate + L-Tyrosine <=> Glycine + p-hydroxyphenylpyruvate (rxn56664)
Consumed in:
- O2 + 2 p-hydroxyphenylpyruvate => 2 CO2 + 2 4-Hydroxyphenylacetate (rxn00033, EC 1.2.3.13)
- O2 + p-hydroxyphenylpyruvate => CO2 + Homogentisate (rxn01827, EC 1.13.11.27)
- NADH + H+ + p-hydroxyphenylpyruvate => NAD + HPL (rxn02392, EC 1.1.1.222, 1.1.1.237)
- NADH + H+ + p-hydroxyphenylpyruvate => NAD + (R)-3-(4-Hydroxyphenyl)lactate (rxn02393, EC 1.1.1.110, 1.1.1.222)
- NADPH + H+ + p-hydroxyphenylpyruvate => NADP + HPL (rxn02394, EC 1.1.1.222, 1.1.1.237)
- NADPH + H+ + p-hydroxyphenylpyruvate => NADP + (R)-3-(4-Hydroxyphenyl)lactate (rxn02395, EC 1.1.1.222)
- H+ + p-hydroxyphenylpyruvate => CO2 + 4-Hydroxyphenylacetaldehyde (rxn02396, EC 4.1.1.80)
- p-hydroxyphenylpyruvate <=> 4-Hydroxy-enol-phenylpyruvate (rxn02397, EC 5.3.2.1)
- O2 + p-hydroxyphenylpyruvate => CO2 + 4-Hydroxymandelate (rxn04029, EC 1.13.11.46)
- O2- + p-hydroxyphenylpyruvate => CO2 + (S)-4-Hydroxymandelate (rxn04481)
- DMAPP + p-hydroxyphenylpyruvate => PPi + 3-Dimethylallyl-4-hydroxyphenylpyruvate (rxn04578, EC 2.5.1.111)
- p-hydroxyphenylpyruvate => CO2 + (S)-4-Hydroxymandelate (rxn07124)
- H2O + 2 NADP + p-hydroxyphenylpyruvate + 4--1-D-Ribitylamino-5-aminouracil => 2 NADPH + NH3 + 2 H+ + Oxalate + 7,8-didemethyl-8-hydroxy-5-deazariboflavin (rxn10499)
- CoA + p-hydroxyphenylpyruvate + 2 ferredoxin (oxidized) 2[4Fe-4S] <=> CO2 + H+ + 4-Hydroxyphenylacetyl-CoA + 2 ferredoxin (reduced) 2[4Fe-4S] (rxn10563)
- L-Phenylalanine + p-hydroxyphenylpyruvate <=> L-Tyrosine + Phenylpyruvate (rxn11201, EC 2.6.1.57)
- L-Tryptophan + p-hydroxyphenylpyruvate <=> L-Tyrosine + Indolepyruvate (rxn11205)
- 0.5 O2 + p-hydroxyphenylpyruvate => CO2 + 4-Hydroxyphenylacetate (rxn11349)
- O2 + p-hydroxyphenylpyruvate => CO2 + (S)-4-Hydroxymandelate (rxn11674, EC 1.13.11.46)
- O2 + p-hydroxyphenylpyruvate => CO2 + (R)-4-Hydroxymandelate (rxn15552, EC 1.13.11.46)
- H2O + 2 S-Adenosyl-L-methionine + p-hydroxyphenylpyruvate + 4--1-D-Ribitylamino-5-aminouracil => NH3 + 2 L-Methionine + 2 H+ + Oxalate + 2 5'-Deoxyadenosine + 7,8-didemethyl-8-hydroxy-5-deazariboflavin (rxn16233, EC 2.5.1.77)
- H+ + p-hydroxyphenylpyruvate + NADH-P-OR-NOP <=> (R)-3-(4-Hydroxyphenyl)lactate + NAD-P-OR-NOP (rxn16869, EC 1.1.1.222, 1.1.1.237)
- O2 + 2 H+ + p-hydroxyphenylpyruvate => H2O + CO2 + 4-Hydroxyphenylacetate (rxn17205, EC 1.2.3.13)
- Ornithine + p-hydroxyphenylpyruvate <=> L-Tyrosine + L-Glutamate5-semialdehyde (rxn38908, EC 2.6.1.13)
- 2 ATP + 2 p-hydroxyphenylpyruvate => 2 PPi + 2 AMP + H+ + 2,5-Dihydroxy-3,6-bis(4-hydroxyphenyl)-1,4-benzoquinone (rxn45370)
- H2O + Acetyl-CoA + p-hydroxyphenylpyruvate => CoA + H+ + 2-(4-hydroxybenzyl)-malate (rxn46485)
- H+ + 2 p-hydroxyphenylpyruvate => H2O + (2S)-2-(4-hydoxybenzyl)-3-(4-hydroxyphenyl)-2-furonol carboxylate (rxn55558)
- H+ + 2 p-hydroxyphenylpyruvate <=> 2 H2O + atromentin (rxn55573)
- L-Kynurenine + p-hydroxyphenylpyruvate => H2O + L-Tyrosine + Kynurenate (rxn56020)
- L-Kynurenine + p-hydroxyphenylpyruvate <=> L-Tyrosine + 4-(2-Aminophenyl)-2,4-dioxobutanoate (rxn56021)
- CoA + p-hydroxyphenylpyruvate + 2 Oxidized-ferredoxins <=> CO2 + H+ + 4-Hydroxyphenylacetyl-CoA + 2 Reduced-ferredoxins (rxn57563)